Organism: Legionella pneumophila subsp. pneumophila (strain Philadelphia 1 / ATCC 33152 / DSM 7513)

Sub-pathway: CMP-3-deoxy-D-manno-octulosonate from 3-deoxy-D-manno-octulosonate and CTP
Step 1 of 1: 3-deoxy-manno-octulosonate cytidylyltransferase, gene kdsB (lpg1919), UniProt Q5ZU88, EC 2.7.7.38
  3-deoxy-alpha-D-manno-oct-2-ulosonate + CTP = CMP-3-deoxy-beta-D-manno-octulosonate + diphosphate [RHEA:23448]
  Location: Cytoplasm
  Evidence for the pathway: by sequence model

Pathway: CMP-3-deoxy-D-manno-octulosonate biosynthesis (nucleotide-sugar biosynthesis) in Legionella pneumophila subsp. pneumophila (strain Philadelphia 1 / ATCC 33152 / DSM 7513).
